RECON1 (BOUNDS) (SBML model, repository matthiaskoenig/sbmlutils) (part 1 of 4)

E.coli core DFBA model
Model version: 1
BOUNDS submodel
Submodel for dynamically calculating the flux bounds. The dynamically changing flux bounds are the input to the FBA model.
Description
This is a metabolism model of Homo sapiens in SBML format.
The content of this model has been carefully created in a manual research effort. This file has been exported from the software COBRApy and further processed with the JSBML-based ModelPolisher application.
Copyright © 2016 The Regents of the University of California.
Redistribution and use of any part of this model from BiGG Models knowledge-base, with or without modification, are permitted provided that the following conditions are met:
Redistributions of this SBML file must retain the above copyright notice, this list of conditions and the following disclaimer.
Redistributions in a different form must reproduce the above copyright notice, this list of conditions and the following disclaimer in the documentation and/or other materials provided with the distribution.
For specific licensing terms about this particular model and regulations of commercial use, see this model in BiGG Models knowledge-base.
References When using content from BiGG Models knowledge-base in your research works, please cite
King ZA, Lu JS, Dräger A, Miller PC, Federowicz S, Lerman JA, Ebrahim A, Palsson BO, and Lewis NE. (2015). BiGG Models: A platform for integrating, standardizing, and sharing genome-scale models. Nucl Acids Res. doi:10.1093/nar/gkv1049

Compartments: blood (size 1)

Species
- 10-formyltetrahydrofolate-[Glu](5): symbol M_10fthf5glu_e; initial 1
- 10-formyltetrahydrofolate-[Glu](6): symbol M_10fthf6glu_e; initial 1
- 10-formyltetrahydrofolate-[Glu](7): symbol M_10fthf7glu_e; initial 1
- 10-Formyltetrahydrofolate: symbol M_10fthf_e; initial 1
- Fatty acid 11-cis-retinol: symbol M_11_cis_retfa_e; initial 1
- 13-cis-retinoyl glucuronide: symbol M_13_cis_retnglc_e; initial 1
- 1 acyl phosphoglycerol: symbol M_1glyc_hs_e; initial 1
- 1 Methylnicotinamide C7H9N2O: symbol M_1mncam_e; initial 1
- 24R,25-Dihyoxyvitamin D2: symbol M_2425dhvitd2_e; initial 1
- 24R,25-Dihydroxyvitamin D3: symbol M_2425dhvitd3_e; initial 1
- 2,4 dihydroxy nitrophenol: symbol M_24nph_e; initial 1
- 25-Hydroxyvitamin D2: symbol M_25hvitd2_e; initial 1
- 25-Hydroxyvitamin D3: symbol M_25hvitd3_e; initial 1
- 2 Hydroxybutyrate C4H7O3: symbol M_2hb_e; initial 1
- 2-Methylcitrate: symbol M_2mcit_e; initial 1
- 3,4-Dihydroxyphenylethyleneglycol: symbol M_34dhoxpeg_e; initial 1
- 3,4-Dihydroxy-L-phenylalanine: symbol M_34dhphe_e; initial 1
- 3',5'-Cyclic GMP: symbol M_35cgmp_e; initial 1
- D-3-Amino-isobutanoate: symbol M_3aib__D_e; initial 1
- L-3-Amino-isobutanoate: symbol M_3aib_e; initial 1
- 3-Methylimidazoleacetic acid: symbol M_3mlda_e; initial 1
- 4-Aminobutanoate: symbol M_4abut_e; initial 1
- 4hdebrisoquine c: symbol M_4hdebrisoquine_e; initial 1
- 4-Hydroxyphenylacetate: symbol M_4hphac_e; initial 1
- 4mtolbutamide c: symbol M_4mtolbutamide_e; initial 1
- 4-Nitrophenol: symbol M_4nph_e; initial 1
- 4-Nitrophenyl sulfate: symbol M_4nphsf_e; initial 1
- 4-Pyridoxate: symbol M_4pyrdx_e; initial 1
- 5alpha-Dihydrotestosterone: symbol M_5adtststerone_e; initial 1
- 5alpha-Dihydrotestosterone glucuronide: symbol M_5adtststeroneglc_e; initial 1
- 5alpha-Dihydrotestosterone sulfate: symbol M_5adtststerones_e; initial 1
- Pentaglutamyl folate (DHF): symbol M_5dhf_e; initial 1
- 5-Formyltetrahydrofolate: symbol M_5fthf_e; initial 1
- 5homeprazole c: symbol M_5homeprazole_e; initial 1
- 5-Hydroxy-L-tryptophan: symbol M_5htrp_e; initial 1
- 5-Methyltetrahydrofolate: symbol M_5mthf_e; initial 1
- Pentaglutamyl folate (THF): symbol M_5thf_e; initial 1
- Haxglutamyl folate (DHF): symbol M_6dhf_e; initial 1
- 6 beta hydroxy testosterone: symbol M_6htststerone_e; initial 1
- Hexaglutamyl folate  (THF): symbol M_6thf_e; initial 1
- Heptaglutamyl folate (DHF): symbol M_7dhf_e; initial 1
- Heptaglutamyl folate (THF): symbol M_7thf_e; initial 1
- Fatty acid 9-cis-retinol: symbol M_9_cis_retfa_e; initial 1
- Clupanodonic acid: symbol clpnd_e; initial 1
- L Cystine C6H12N2O4S2: symbol cysi__L_e; initial 1
- R total 2 position: symbol Rtotal2_e; initial 1
- R total 3 position: symbol Rtotal3_e; initial 1
- Rtotal c: symbol Rtotal_e; initial 1
- Tyr-194 of apo-glycogenin protein (primer for glycogen synthesis): symbol Tyr_ggn_e; initial 1
- L Arabinitol C5H12O5: symbol abt_e; initial 1
- Acetate: symbol ac_e; initial 1
- Acetoacetate: symbol acac_e; initial 1
- Acetaldehyde: symbol acald_e; initial 1
- Acetone: symbol acetone_e; initial 1
- Type IIIA glycolipid: symbol acgalfucgalacgalfuc12gal14acglcgalgluside_hs_e; initial 1
- Type IIIAb: symbol acgalfucgalacgalfucgalacglcgal14acglcgalgluside_hs_e; initial 1
- N-Acetyl-D-glucosamine: symbol acgam_e; initial 1
- Acetylcholine: symbol ach_e; initial 1
- Sialyl (1,3) sialyl (2,6) galactosylgloboside (homo sapiens): symbol acn13acngalgbside_hs_e; initial 1
- Sialyl (2,3) sialyl (2,6) galactosylgloboside (homo sapiens): symbol acn23acngalgbside_hs_e; initial 1
- 3',8'-LD1: symbol acnacngal14acglcgalgluside_hs_e; initial 1
- Disialyl galactosylgloboside (homo sapiens): symbol acnacngalgbside_hs_e; initial 1
- VI3NeuAc-nLc6Cer: symbol acngalacglcgal14acglcgalgluside_hs_e; initial 1
- Adenine: symbol ade_e; initial 1
- Adenosine: symbol adn_e; initial 1
- ADP C10H12N5O10P2: symbol adp_e; initial 1
- ADPribose 2'-phosphate: symbol adprbp_e; initial 1
- ADPribose C15H21N5O14P2: symbol adprib_e; initial 1
- Adrenic acid: symbol adrn_e; initial 1
- Adrenaline: symbol adrnl_e; initial 1
- Aflatoxin c: symbol aflatoxin_e; initial 1
- Etiocholan-3alpha-ol-17-one 3-glucuronide: symbol ahandrostanglc_e; initial 1
- 1-alkyl 2-lysoglycerol 3-phosphocholine: symbol ak2lgchol_hs_e; initial 1
- 2-Oxoglutarate: symbol akg_e; initial 1
- Beta-Alanine: symbol ala_B_e; initial 1
- D-Alanine: symbol ala__D_e; initial 1
- L-Alanine: symbol ala__L_e; initial 1
- Aldstrn c: symbol aldstrn_e; initial 1
- AMP C10H12N5O7P: symbol amp_e; initial 1
- Andrstrn c: symbol andrstrn_e; initial 1
- Androsterone glucuronide: symbol andrstrnglc_e; initial 1
- Antipyrene c: symbol antipyrene_e; initial 1
- Alpha-Pinene-oxide: symbol apnnox_e; initial 1
- (+)-alpha-Pinene: symbol appnn_e; initial 1
- 20alpha-Hydroxyprogesterone: symbol aprgstrn_e; initial 1
- Aquacob(III)alamin: symbol aqcobal_e; initial 1
- L-Arabinose: symbol arab__L_e; initial 1
- Arachidic acid: symbol arach_e; initial 1
- Arachidonic acid: symbol arachd_e; initial 1
- L-Arginine: symbol arg__L_e; initial 1
- L-Ascorbate: symbol ascb__L_e; initial 1
- L-Asparagine: symbol asn__L_e; initial 1
- D-Aspartate: symbol asp__D_e; initial 1
- L-Aspartate: symbol asp__L_e; initial 1
- ATP C10H12N5O13P3: symbol atp_e; initial 1
- Alpha-Tocopherol: symbol avite1_e; initial 1
- Alpha-Tocotrienol: symbol avite2_e; initial 1
- (R)-3-Hydroxybutanoate: symbol bhb_e; initial 1
- Bilirubin beta-diglucuronide: symbol bildglcur_e; initial 1
- Bilirubin monoglucuronide: symbol bilglcur_e; initial 1
- Bilirubin cytosol: symbol bilirub_e; initial 1
- Biocyt c: symbol biocyt_e; initial 1
- Biotin: symbol btn_e; initial 1
- Butyrate (n-C4:0): symbol but_e; initial 1
- Beta-Tocopherol: symbol bvite_e; initial 1
- Benzoate: symbol bz_e; initial 1
- Calcium: symbol ca2_e; initial 1
- CAMP C10H11N5O6P: symbol camp_e; initial 1
- Beta-Carotene: symbol caro_e; initial 1
- (-)-trans-carveol: symbol carveol_e; initial 1
- Calcitroic acid (D3): symbol cca_d3_e; initial 1
- Cys Gly C5H10N2O3S: symbol cgly_e; initial 1
- Choline C5H14NO: symbol chol_e; initial 1
- Cholate c: symbol cholate_e; initial 1
- Chsterol c: symbol chsterol_e; initial 1
- Chtn c: symbol chtn_e; initial 1
- Citrate: symbol cit_e; initial 1
- Chloride: symbol cl_e; initial 1
- CMP C9H12N3O8P: symbol cmp_e; initial 1
- CO2 CO2: symbol co2_e; initial 1
- Carbon monoxide: symbol co_e; initial 1
- Coumarin; 2H-1-Benzopyran-2-one: symbol coumarin_e; initial 1
- Creatine cytosol: symbol creat_e; initial 1
- Ceramide 1-phosphate: symbol crmp_hs_e; initial 1
- L-Carnitine: symbol crn_e; initial 1
- Cervonic acid, C22:6 n-3: symbol crvnc_e; initial 1
- Cytosine: symbol csn_e; initial 1
- Chondroitin sulfate A (GalNAc4S-GlcA) proteoglycan: symbol cspg_a_e; initial 1
- Chondroitin sulfate B / dermatan sulfate (IdoA2S-GalNAc4S) proteoglycan: symbol cspg_b_e; initial 1
- Chondroitin sulfate C (GalNAc6S-GlcA) proteoglycan: symbol cspg_c_e; initial 1
- Chondroitin sulfate D (GlcNAc6S-GlcA2S) proteoglycan: symbol cspg_d_e; initial 1
- Chondroitin sulfate E (GalNAc4,6diS-GlcA) proteoglycan: symbol cspg_e_e; initial 1
- Hydrogen cyanide: symbol cyan_e; initial 1
- L-Cysteine: symbol cys__L_e; initial 1
- Cytidine: symbol cytd_e; initial 1
- Deoxyadenosine: symbol dad_2_e; initial 1
- 5'-Deoxyadenosine: symbol dad_5_e; initial 1
- Diacylglycerol (homo sapiens): symbol dag_hs_e; initial 1
- Docosa-4,7,10,13,16-pentaenoic acid (n-6): symbol dcsptn1_e; initial 1
- Deoxycytidine: symbol dcyt_e; initial 1
- Debrisoquine c: symbol debrisoquine_e; initial 1
- Chenodeoxyglycocholate: symbol dgchol_e; initial 1
- Deoxyguanosine: symbol dgsn_e; initial 1
- Dehydroascorbate: symbol dhdascb_e; initial 1
- Dehydroepiandrosterone sulfate: symbol dheas_e; initial 1
- 7,8-Dihydrofolate: symbol dhf_e; initial 1
- Digalactosylceramidesulfate: symbol digalsgalside_hs_e; initial 1
- Deoxyinosine: symbol din_e; initial 1
- Dihomo-gamma-linolenic acid (n-6): symbol dlnlcg_e; initial 1
- Dmantipyrine c: symbol dmantipyrine_e; initial 1
- 2,6 dimethylheptanoyl carnitine: symbol dmhptcrn_e; initial 1
- Dopamine: symbol dopa_e; initial 1
- Dopamine 3-O-sulfate: symbol dopasf_e; initial 1
- Deoxyribose C5H10O4: symbol drib_e; initial 1
- Deoxyuridine: symbol duri_e; initial 1
- 8,9 epxoy aflatoxin B1: symbol eaflatoxin_e; initial 1
- Ebastine c: symbol ebastine_e; initial 1
- Hydroxylated ebastine: symbol ebastineoh_e; initial 1
- Eicosatetranoic acid: symbol eicostet_e; initial 1
- Elaidic acid: symbol elaid_e; initial 1
- 17beta-estradiol 3-glucosiduronic acid: symbol estradiolglc_e; initial 1
- 16-Glucuronide-estriol: symbol estriolglc_e; initial 1
- Estrone 3-glucosiduronic acid: symbol estroneglc_e; initial 1
- Estrone 3-sulfate: symbol estrones_e; initial 1
- Ethanol: symbol etoh_e; initial 1
- Fe2+ mitochondria: symbol fe2_e; initial 1
- Iron (Fe3+): symbol fe3_e; initial 1
- Folate: symbol fol_e; initial 1
- Formate: symbol for_e; initial 1
- D-Fructose: symbol fru_e; initial 1
- III3Fuc-nLc6Cer: symbol fuc13galacglcgal14acglcgalgluside_hs_e; initial 1
- Lea glycolipid: symbol fuc14galacglcgalgluside_hs_e; initial 1
- L-Fucose: symbol fuc__L_e; initial 1
- (Gal)2 (GalNAc)1 (Glc)1 (GlcNAc)1 (LFuc)2 (Cer)1: symbol fucacgalfucgalacglcgalgluside_hs_e; initial 1
- IV3-a-NeuAc,III3-a-Fuc-nLc4Cer: symbol fucacngal14acglcgalgluside_hs_e; initial 1
- IV3-a-Neu5Ac,III4-a-Fuc-Lc4Cer: symbol fucacngalacglcgalgluside_hs_e; initial 1
- Ley glycolipid: symbol fucfuc12gal14acglcgalgluside_hs_e; initial 1
- V3Fuc,III3Fuc-nLc6Cer: symbol fucfuc132galacglcgal14acglcgalgluside_hs_e; initial 1
- (Gal)4 (Glc)1 (GlcNAc)3 (LFuc)3 (Cer)1: symbol fucfucfucgalacglc13galacglcgal14acglcgalgluside_hs_e; initial 1
- (Gal)3 (Glc)1 (GlcNAc)2 (LFuc)3 (Cer)1: symbol fucfucfucgalacglcgal14acglcgalgluside_hs_e; initial 1
- Leb glycolipid: symbol fucfucgalacglcgalgluside_hs_e; initial 1
- Lacto-N-fucopentaosyl III ceramide: symbol fucgal14acglcgalgluside_hs_e; initial 1
- (Gal)3 (Glc)1 (GlcNAc)1 (LFuc)2 (Cer)1: symbol fucgalfucgalacglcgalgluside_hs_e; initial 1
- Fucosyl galactosylgloboside (homo sapiens): symbol fucgalgbside_hs_e; initial 1
- D-Galactose: symbol gal_e; initial 1
- Gal-GlcNAc-Gal globoside (homo sapiens): symbol galacglcgalgbside_hs_e; initial 1
- (Gal)3 (Glc)1 (GlcNAc)1 (LFuc)1 (Cer)1: symbol galfuc12gal14acglcgalgluside_hs_e; initial 1
- (Gal)4 (Glc)1 (GlcNAc)2 (LFuc)1 (Cer)1: symbol galfucgalacglcgal14acglcgalgluside_hs_e; initial 1
- (Gal)6 (Glc)1 (GlcNAc)3 (LFuc)2 (Cer)1: symbol galgalfucfucgalacglcgalacglcgal14acglcgalgluside_hs_e; initial 1
- Gal-Gal-Gal-Gal-Gal-Glc-Cer (homo sapiens): symbol galgalgalthcrm_hs_e; initial 1
- D-Glucosamine: symbol gam_e; initial 1
- Globoside (homo sapiens): symbol gbside_hs_e; initial 1
- Glycocholate: symbol gchola_e; initial 1
- GD1beta (homo sapiens): symbol gd1b2_hs_e; initial 1
- GD1c (homo sapiens): symbol gd1c_hs_e; initial 1
- Glycochenodeoxycholate: symbol gdchola_e; initial 1
- GDP C10H12N5O11P2: symbol gdp_e; initial 1
- D-Glucose: symbol glc__D_e; initial 1
- L-Glutamine: symbol gln__L_e; initial 1
- L-Glutamate: symbol glu__L_e; initial 1
- 5 L Glutamyl L alanine C8H13N2O5: symbol gluala_e; initial 1
- Glycine: symbol gly_e; initial 1
- Glycine betaine: symbol glyb_e; initial 1
- Glycerol: symbol glyc_e; initial 1
- (S)-Glycerate: symbol glyc__S_e; initial 1
- Glycogen, structure 2 (glycogenin-1,6-{7[1,4-Glc], 4[1,4-Glc]}): symbol glygn2_e; initial 1
- Glycogen, structure 4 (glycogenin-1,6-{2[1,4-Glc], [1,4-Glc]}): symbol glygn4_e; initial 1
- Glycogen, structure 5 (glycogenin-2[1,4-Glc]): symbol glygn5_e; initial 1
- GMP C10H12N5O8P: symbol gmp_e; initial 1
- GP1c (homo sapiens): symbol gp1c_hs_e; initial 1
- GP1c alpha  (homo sapiens): symbol gp1calpha_hs_e; initial 1
- GQ1b (homo sapiens): symbol gq1b_hs_e; initial 1
- GQ1balpha (homo sapiens): symbol gq1balpha_hs_e; initial 1
- Guanosine: symbol gsn_e; initial 1
- GT1a (homo sapiens): symbol gt1a_hs_e; initial 1
- Oxidized glutathione: symbol gthox_e; initial 1
- Reduced glutathione: symbol gthrd_e; initial 1
- GTP C10H12N5O14P3: symbol gtp_e; initial 1
- Guanine: symbol gua_e; initial 1
- Hydrogen peroxide: symbol h2o2_e; initial 1
- H2O H2O: symbol h2o_e; initial 1
- H+: symbol h_e; initial 1
- Hyaluronan: symbol ha_e; initial 1
- Hyaluronan biosynthesis, precursor 1: symbol ha_pre1_e; initial 1
- Bicarbonate: symbol hco3_e; initial 1
- Umbelliferone; 7-Hydroxy-2H-1-Benzopyran-2-one: symbol hcoumarin_e; initial 1
- Hexadecanoate (n-C16:0): symbol hdca_e; initial 1
- Hexadecenoate (n-C16:1): symbol hdcea_e; initial 1
- 4,17 dihydroxy estradiol: symbol hestratriol_e; initial 1
- Hexacosanoate  n C260  C26H51O2: symbol hexc_e; initial 1
- L-Histidine: symbol his__L_e; initial 1
- Histamine extracellular: symbol hista_e; initial 1
- L-Homoserine: symbol hom__L_e; initial 1
- Heptadecanoate  C170  C17H33O2: symbol hpdca_e; initial 1
- Heparan sulfate proteoglycan: symbol hspg_e; initial 1
- Hydroxylated taxol: symbol htaxol_e; initial 1
- Hypoxanthine: symbol hxan_e; initial 1
- I c: symbol i_e; initial 1
- IDP C10H11N4O11P2: symbol idp_e; initial 1
- L-Isoleucine: symbol ile__L_e; initial 1
- IMP C10H11N4O8P: symbol imp_e; initial 1
- Myo-Inositol: symbol inost_e; initial 1
- Inosine: symbol ins_e; initial 1
- Potassium: symbol k_e; initial 1
- Keratan sulfate I: symbol ksi_e; initial 1
- Keratan sulfate I, degradation product 1: symbol ksi_deg1_e; initial 1
- Keratan sulfate II (core 2-linked): symbol ksii_core2_e; initial 1
- Keratan sulfate II (core 4-linked): symbol ksii_core4_e; initial 1
- D-Lactate: symbol lac__D_e; initial 1
- L-Lactate: symbol lac__L_e; initial 1
- Lactose C12H22O11: symbol lcts_e; initial 1
- L-Leucine: symbol leu__L_e; initial 1
- Leukotriene C4 ER: symbol leuktrC4_e; initial 1
- Lignoceric acid: symbol lgnc_e; initial 1
- Limnen c: symbol limnen_e; initial 1
- Lipoate: symbol lipoate_e; initial 1
- Linoelaidic acid (all trans C18:2): symbol lneldc_e; initial 1
- Linoleic acid (all cis C18:2) n-6: symbol lnlc_e; initial 1
- Alpha-Linolenic acid, C18:3, n-3: symbol lnlnca_e; initial 1
- Gamma-linolenic acid: symbol lnlncg_e; initial 1
- Lysophosphatidylcholine (homo sapiens): symbol lpchol_hs_e; initial 1
- L-Lysine: symbol lys__L_e; initial 1
- Monoacylglycerol 2 (homo sapiens): symbol mag_hs_e; initial 1
- Maltose C12H22O11: symbol malt_e; initial 1
- Maltotriose C18H32O16: symbol malttr_e; initial 1
- D-Mannose: symbol man_e; initial 1
- Methanol: symbol meoh_e; initial 1
- Metanephrine: symbol mepi_e; initial 1
- 3-mercaptolactate-cysteine disulfide: symbol mercplaccys_e; initial 1
- L-Methionine: symbol met__L_e; initial 1
- Methylglyoxal: symbol mthgxl_e; initial 1
- N-Acetyl-beta-D-glucosaminyl-1,2-alpha-D-mannosyl-1,3-(N-acetyl-beta-D-glucosaminyl-1,2-alpha-D-mannosyl-1,6)-(N-acetyl-beta-D-glucosaminyl-1,4)-beta-D-mannosyl-1,4-N-acetyl-beta-D-glucosaminyl-R: symbol n2m2nmasn_e; initial 1
- Sodium: symbol na1_e; initial 1
- Nicotinate: symbol nac_e; initial 1
- Nicotinamide adenine dinucleotide: symbol nad_e; initial 1
- Nicotinamide adenine dinucleotide phosphate: symbol nadp_e; initial 1
- Nicotinamide: symbol ncam_e; initial 1
- Ammonium: symbol nh4_e; initial 1
- Nifedipine c: symbol nifedipine_e; initial 1
- Nitric oxide: symbol no_e; initial 1
- Naphthalene: symbol npthl_e; initial 1
- Norepinephrine: symbol nrpphr_e; initial 1
- Sulfate derivative of norepinephrine: symbol nrpphrsf_e; initial 1
- Nervonic acid: symbol nrvnc_e; initial 1
- O2 O2: symbol o2_e; initial 1
- Superoxide anion: symbol o2s_e; initial 1
- 9-O-Acetylated GD3 (homo sapiens): symbol oagd3_hs_e; initial 1
- 9-O-Acetylated GT3 (homo sapiens): symbol oagt3_hs_e; initial 1
- Octadecanoate (n-C18:0): symbol ocdca_e; initial 1
- Octadecenoate (n-C18:1): symbol ocdcea_e; initial 1
- Octanoate (n-C8:0): symbol octa_e; initial 1
- Hydroxide ion HO: symbol oh1_e; initial 1
- Omeprazole c: symbol omeprazole_e; initial 1
- Naphthalene epoxide: symbol onpthl_e; initial 1
- Ornithine: symbol orn_e; initial 1
- Oxalate: symbol oxa_e; initial 1
- 1-alkyl 2-acteylglycerol 3-phosphocholine (homo sapiens): symbol paf_hs_e; initial 1
- Phosphatidylcholine (homo sapiens): symbol pchol_hs_e; initial 1
- Phosphatidylethanolamine (homo sapiens): symbol pe_hs_e; initial 1
- Peptidyl-L-lysine: symbol peplys_e; initial 1
- Perillyl alcohol: symbol perillyl_e; initial 1
- Phosphatidylglycerol (homo sapiens): symbol pglyc_hs_e; initial 1
- L-Phenylalanine: symbol phe__L_e; initial 1
- Alpha-N-Phenylacetyl-L-glutamine: symbol pheacgln_e; initial 1
- Protoheme C34H30FeN4O4: symbol pheme_e; initial 1
- Phylloquinone: symbol phllqne_e; initial 1
- Phytanic acid: symbol phyt_e; initial 1
- Phosphate: symbol pi_e; initial 1
- (R)-Pantothenate: symbol pnto__R_e; initial 1
- Propionate (n-C3:0): symbol ppa_e; initial 1
- D-Proline: symbol pro__D_e; initial 1
- L-Proline: symbol pro__L_e; initial 1
- Prostaglandin D2: symbol prostgd2_e; initial 1
- Prostaglandin E1: symbol prostge1_e; initial 1
- Prostaglandin E2: symbol prostge2_e; initial 1
- Prostaglandin F2alpha: symbol prostgf2_e; initial 1
- Phosphatidylserine (homo sapiens): symbol ps_hs_e; initial 1
- Pentadecanoate  C150  C15H29O2: symbol ptdca_e; initial 1
- Pyridoxamine: symbol pydam_e; initial 1
- Pyridoxal: symbol pydx_e; initial 1
- Pyridoxine: symbol pydxn_e; initial 1
- Pyruvate: symbol pyr_e; initial 1
- Ribitol: symbol rbt_e; initial 1
- Fatty acid retinol: symbol retfa_e; initial 1
- 9-cis-retinol: symbol retinol_9_cis_e; initial 1
- All-trans-Retinol: symbol retinol_e; initial 1
- 11-cis-Retinol: symbol retinol_cis_11_e; initial 1
- Retinoate: symbol retn_e; initial 1
- Retinoyl glucuronide: symbol retnglc_e; initial 1
- All-trans-Retinyl palmitate: symbol retpalm_e; initial 1
- D-Ribose: symbol rib__D_e; initial 1
- Riboflavin C17H20N4O6: symbol ribflv_e; initial 1
- PA6: symbol s2l2fn2m2masn_e; initial 1
- De-Fuc form of PA6: symbol s2l2n2m2masn_e; initial 1
- Sarcosine C3H7NO2: symbol sarcs_e; initial 1
- Selenate: symbol sel_e; initial 1
- D-Serine: symbol ser__D_e; initial 1
- L-Serine: symbol ser__L_e; initial 1
- Sl  L c: symbol sl__L_e; initial 1
- Sulfate: symbol so4_e; initial 1
- Sphingosylphosphorylcholine (homo sapiens): symbol spc_hs_e; initial 1
- Sphinganine 1 phosphate C18H39NO5P: symbol sph1p_e; initial 1
- Sphingosine 1-phosphate: symbol sphs1p_e; initial 1
- Serotonin: symbol srtn_e; initial 1
- Starch, structure 1 (1,6-{7[1,4-Glc], 4[1,4-Glc]}): symbol strch1_e; initial 1
- Starch, structure 2 (1,6-{2[1,4-Glc], [1,4-Glc]}): symbol strch2_e; initial 1
- Stearidonic acid C18:4, n-3: symbol strdnc_e; initial 1
- Succinate: symbol succ_e; initial 1
- Sucrose C12H22O11: symbol sucr_e; initial 1
- Triacylglycerol (homo sapiens): symbol tag_hs_e; initial 1
- D-Tagatose: symbol tag__D_e; initial 1
- Taurine C2H7NO3S: symbol taur_e; initial 1
- Paclitaxel: symbol taxol_e; initial 1
- Taurocholic acid C26H45NO7S: symbol tchola_e; initial 1
- Thiocyanate: symbol tcynt_e; initial 1
- Taurochenodeoxycholate: symbol tdchola_e; initial 1
- Tetracosahexaenoic acid, n-3: symbol tethex3_e; initial 1
- Tetracosapentaenoic acid, n-3: symbol tetpent3_e; initial 1
- Tetracosapentaenoic acid, n-6: symbol tetpent6_e; initial 1
- Tetracosatetraenoic acid n-6: symbol tettet6_e; initial 1
- 5,6,7,8-Tetrahydrofolate: symbol thf_e; initial 1
- Thiamin: symbol thm_e; initial 1
- Thiamin monophosphate: symbol thmmp_e; initial 1
- Thiamin triphosphate C12H16N4O10P3S: symbol thmtp_e; initial 1
- L-Threonine: symbol thr__L_e; initial 1
- Thymine C5H6N2O2: symbol thym_e; initial 1
- Thymidine C10H14N2O5: symbol thymd_e; initial 1
- L-Thyroxine: symbol thyox__L_e; initial 1
- Timnodonic acid C20:5, n-3: symbol tmndnc_e; initial 1
- Tolbutamide c: symbol tolbutamide_e; initial 1
- Trehalose: symbol tre_e; initial 1
- Triiodothyronine: symbol triodthy_e; initial 1
- Triiodothyronine sulfate: symbol triodthysuf_e; initial 1
- L-Tryptophan: symbol trp__L_e; initial 1
- Testosterone 3-glucosiduronic acid: symbol tststeroneglc_e; initial 1
- Tststerones c: symbol tststerones_e; initial 1
- Thiosulfate: symbol tsul_e; initial 1
- Tetradecanoate (n-C14:0): symbol ttdca_e; initial 1
- Thromboxane A2: symbol txa2_e; initial 1
- Tyramine O-sulfate: symbol tymsf_e; initial 1
- L-Tyrosine: symbol tyr__L_e; initial 1
- UDP C9H11N2O12P2: symbol udp_e; initial 1
- UMP C9H11N2O9P: symbol ump_e; initial 1
- Uracil: symbol ura_e; initial 1
- Urate C5H4N4O3: symbol urate_e; initial 1
- Urea CH4N2O: symbol urea_e; initial 1
- Uridine: symbol uri_e; initial 1
- UTP C9H11N2O15P3: symbol utp_e; initial 1
- Vaccenic acid: symbol vacc_e; initial 1
- L-Valine: symbol val__L_e; initial 1
- Vitamin D2; ergocalciferol: symbol vitd2_e; initial 1
- Calciol; (+)-Vitamin D3: symbol vitd3_e; initial 1
- Omega hydroxy dodecanoate (n-C12:0): symbol whddca_e; initial 1
- Omega hydroxy hexadecanoate (n-C16:0): symbol whhdca_e; initial 1
- W hydroxy testosterone; 19-Hydroxytestosterone: symbol whtststerone_e; initial 1
- Omega hydroxy tetradecanoate (n-C14:0): symbol whttdca_e; initial 1
- Cholesterol ester (from FULLR2): symbol xolest2_hs_e; initial 1
- Cholesterol ester: symbol xolest_hs_e; initial 1
- 7-alpha,24(S)-Dihydroxycholesterol: symbol xoltri24_e; initial 1
- 7-alpha,25-Dihydroxycholesterol: symbol xoltri25_e; initial 1
- 7-alpha,27-Dihydroxycholesterol: symbol xoltri27_e; initial 1
- D-Xylose: symbol xyl__D_e; initial 1
- Xylitol C5H12O5: symbol xylt_e; initial 1
- Gamma-Tocopherol: symbol gtocophe_e; initial 1

Rules and equations
- lb_EX_M_10fthf5glu_e = max(fbalb_EX_M_10fthf5glu_e, (-blood) * M_10fthf5glu_e / dt)
- lb_EX_M_10fthf6glu_e = max(fbalb_EX_M_10fthf6glu_e, (-blood) * M_10fthf6glu_e / dt)
- lb_EX_M_10fthf7glu_e = max(fbalb_EX_M_10fthf7glu_e, (-blood) * M_10fthf7glu_e / dt)
- lb_EX_M_10fthf_e = max(fbalb_EX_M_10fthf_e, (-blood) * M_10fthf_e / dt)
- lb_EX_M_11_cis_retfa_e = max(fbalb_EX_M_11_cis_retfa_e, (-blood) * M_11_cis_retfa_e / dt)
- lb_EX_M_13_cis_retnglc_e = max(fbalb_EX_M_13_cis_retnglc_e, (-blood) * M_13_cis_retnglc_e / dt)
- lb_EX_M_1glyc_hs_e = max(fbalb_EX_M_1glyc_hs_e, (-blood) * M_1glyc_hs_e / dt)
- lb_EX_M_1mncam_e = max(fbalb_EX_M_1mncam_e, (-blood) * M_1mncam_e / dt)
- lb_EX_M_2425dhvitd2_e = max(fbalb_EX_M_2425dhvitd2_e, (-blood) * M_2425dhvitd2_e / dt)
- lb_EX_M_2425dhvitd3_e = max(fbalb_EX_M_2425dhvitd3_e, (-blood) * M_2425dhvitd3_e / dt)
- lb_EX_M_24nph_e = max(fbalb_EX_M_24nph_e, (-blood) * M_24nph_e / dt)
- lb_EX_M_25hvitd2_e = max(fbalb_EX_M_25hvitd2_e, (-blood) * M_25hvitd2_e / dt)
- lb_EX_M_25hvitd3_e = max(fbalb_EX_M_25hvitd3_e, (-blood) * M_25hvitd3_e / dt)
- lb_EX_M_2hb_e = max(fbalb_EX_M_2hb_e, (-blood) * M_2hb_e / dt)
- lb_EX_M_2mcit_e = max(fbalb_EX_M_2mcit_e, (-blood) * M_2mcit_e / dt)
- lb_EX_M_34dhoxpeg_e = max(fbalb_EX_M_34dhoxpeg_e, (-blood) * M_34dhoxpeg_e / dt)
- lb_EX_M_34dhphe_e = max(fbalb_EX_M_34dhphe_e, (-blood) * M_34dhphe_e / dt)
- lb_EX_M_35cgmp_e = max(fbalb_EX_M_35cgmp_e, (-blood) * M_35cgmp_e / dt)
- lb_EX_M_3aib__D_e = max(fbalb_EX_M_3aib__D_e, (-blood) * M_3aib__D_e / dt)
- lb_EX_M_3aib_e = max(fbalb_EX_M_3aib_e, (-blood) * M_3aib_e / dt)
- lb_EX_M_3mlda_e = max(fbalb_EX_M_3mlda_e, (-blood) * M_3mlda_e / dt)
- lb_EX_M_4abut_e = max(fbalb_EX_M_4abut_e, (-blood) * M_4abut_e / dt)
- lb_EX_M_4hdebrisoquine_e = max(fbalb_EX_M_4hdebrisoquine_e, (-blood) * M_4hdebrisoquine_e / dt)
- lb_EX_M_4hphac_e = max(fbalb_EX_M_4hphac_e, (-blood) * M_4hphac_e / dt)
- lb_EX_M_4mtolbutamide_e = max(fbalb_EX_M_4mtolbutamide_e, (-blood) * M_4mtolbutamide_e / dt)
- lb_EX_M_4nph_e = max(fbalb_EX_M_4nph_e, (-blood) * M_4nph_e / dt)
- lb_EX_M_4nphsf_e = max(fbalb_EX_M_4nphsf_e, (-blood) * M_4nphsf_e / dt)
- lb_EX_M_4pyrdx_e = max(fbalb_EX_M_4pyrdx_e, (-blood) * M_4pyrdx_e / dt)
- lb_EX_M_5adtststerone_e = max(fbalb_EX_M_5adtststerone_e, (-blood) * M_5adtststerone_e / dt)